bacterioruberin biosynthesis (MetaCyc pathway; reactions matched in BKMS-react)

1. bacterioruberin = monoanhydrobacterioruberin + H2O
   enzyme: bisanhydrobacterioruberin hydratase (EC 4.2.1.161); no enzyme assigned
   note: natural substrates
   ids: MetaCyc RXN-16709; BRENDA BR51280
2. dihydroisopentenyldehydrorhodopin + acceptor = isopentenyldehydrorhodopin + reduced acceptor
   enzyme: 1-hydroxy-2-isopentenylcarotenoid 3,4-desaturase (EC 1.3.99.37)
   note: natural substrates, generic
   ids: MetaCyc RXN-16703; BRENDA BR51282
3. dihydrobisanhydrobacterioruberin + acceptor = bisanhydrobacterioruberin + reduced acceptor
   enzyme: 1-hydroxy-2-isopentenylcarotenoid 3,4-desaturase (EC 1.3.99.37)
   note: natural substrates, generic
   ids: MetaCyc RXN-16704; BRENDA BR51283
4. dimethylallyl diphosphate + all-trans-lycopene + H2O = dihydroisopentenyldehydrorhodopin + diphosphate
   enzyme: lycopene elongase/hydratase (dihydrobisanhydrobacterioruberin-forming) (EC 2.5.1.150)
   note: CPD-18006 = CPD-18007; natural substrates
   ids: MetaCyc RXN-19167; BRENDA BR52589
5. dimethylallyl diphosphate + isopentenyldehydrorhodopin + H2O = dihydrobisanhydrobacterioruberin + diphosphate
   enzyme: lycopene elongase/hydratase (dihydrobisanhydrobacterioruberin-forming) (EC 2.5.1.150)
   note: CPD-18006 = CPD-18007; natural substrates
   ids: MetaCyc RXN-19166; BRENDA BR52590
6. monoanhydrobacterioruberin = bisanhydrobacterioruberin + H2O
   enzyme: no enzyme assigned; bisanhydrobacterioruberin hydratase (EC 4.2.1.161)
   note: natural substrates
   ids: MetaCyc RXN-16710; BRENDA BR51281
Gene names in square brackets are Swiss-Prot proteins with that EC number.